Pathway figure: Regulation of Fn expression in macrophages after S
Paper: The expression of fibronectin is significantly suppressed in macrophages to exert a protective effect against Staphylococcus aureus infection. Hong-Yi Chen, et al. BMC Microbiol. 2017;17:92. PMC5390343, F6
Automatic matches of the figure's words to Homo sapiens gene names (unchecked): CD14, SRC, TRAF6, ELK1, FN1, MYD88

Caption: Schematic diagram of the regulation of Fn expression in macrophages after S. aureus infection. The expression of Fn is upregulated by the NF-κB p50/p65 heterodimer through the activation of the TLR-MyD88 signaling pathway. Fn suppression is achieved by the expression and activation of the c-Jun homodimer through the activation of the FAK-Src-JNK signaling pathway after S. aureus infection. The association of FAK with TLRs/CD14 is required for the activation of Src
